Data on one enzyme class from the literature (BRENDA)
Reaction: dTDP-6-deoxy-alpha-D-allose + NAD(P)+ = dTDP-4-dehydro-6-deoxy-alpha-D-gulose + NAD(P)H + H+
Natural substrates and products in Streptomyces sp.: dTDP-4-dehydro-6-deoxy-alpha-D-gulopyranose + NADH + H+ -> dTDP-6-deoxy-alpha-D-allopyranose + NAD+ (the enzyme forms an activated deoxy-alpha-D-allose, which is converted to mycinose after attachment to the aglycones of several macrolide antibiotics, including tylosin, chalcomycin, dihydrochalcomycin, and mycinamicin II) [Thuy 2007]
Substrates and products in Streptomyces sp.: dTDP-4-dehydro-6-deoxy-alpha-D-gulopyranose + NADH + H+ -> dTDP-6-deoxy-alpha-D-allopyranose + NAD+ (dTDP-4-dehydro-6-deoxy-alpha-D-gulose i.e. dTDP-4-dehydro-6-deoxy-alpha-D-allose) [Thuy 2007]
Cofactors in Streptomyces sp.: NADH [Thuy 2007]
Metals and ions in Streptomyces sp.: Mg2+ [Thuy 2007]
Function in Streptomyces sp.: physiological function (the enzyme forms an activated deoxy-alpha-D-allose, which is converted to mycinose after attachment to the aglycones of several macrolide antibiotics, including tylosin, chalcomycin, dihydrochalcomycin, and mycinamicin II) [Thuy 2007]
Subunits in Streptomyces sp.: x * 52000, including the 6His-tag and thioredoxin-tagged fusion protein, SDS-PAGE [Thuy 2007]
Molecular weight in Streptomyces sp.: 52000 Da (x * 52000, including the 6His-tag and thioredoxin-tagged fusion protein, SDS-PAGE) [Thuy 2007]
Cloning in Streptomyces sp.: expression in Escherichia coli BL21 [Thuy 2007]
Purification in Streptomyces sp.: recombinant enzyme [Thuy 2007]

Enzyme: EC 1.1.1.364: dTDP-4-dehydro-6-deoxy-alpha-D-gulose 4-ketoreductase.
Class: Oxidoreductases > Acting on the CH-OH group of donors > With NAD+ or NADP+ as acceptor
Synonyms: GerKI
BRENDA pathways: dTDPLrhamnose biosynthesis
MetaCyc pathways: dTDP-6-deoxy-alpha-D-allose biosynthesis
KEGG pathways: Biosynthesis of secondary metabolites; Polyketide sugar unit biosynthesis
Protein in Streptomyces sp.: gerKI (Q331Q7) [Thuy 2007]
Names used in Streptomyces sp.: GerKI [Thuy 2007]

References:
[Thuy 2007] Thuy, T.T.; Liou, K.; Oh, T.J.; Kim, D.H.; Nam, D.H.; Yoo, J.C.; Sohng, J.K. Biosynthesis of dTDP-6-deoxy-beta-D-allose, biochemical characterization of dTDP-4-keto-6-deoxyglucose reductase (GerKI) from Streptomyces sp. KCTC 0041BP (2007), Glycobiology, 17, 119-126.